hypothetical protein (PA0859)

Organism: Pseudomonas aeruginosa PAO1
Location: Unknown
Specific function: protein disulfide oxidoreductase activity

Gene Ontology:
Function: protein disulfide oxidoreductase activity